Beta oxidation of myristoyl-CoA to lauroyl-CoA

Organism: Homo sapiens
Source: Reactome R-HSA-77285; GO: fatty acid beta-oxidation (GO:0006635)

The second pass through the beta-oxidation spiral starts with the saturated fatty acid myristoyl-CoA (from the first swing through the beta oxidation spiral) and produces lauroyl-CoA. Four enzymatic steps are required starting with LCAD CoA dehydrogenase (Long Chain) activity, followed by three enzymatic steps, enoyl-CoA hydratase, 3-hydroxyacyl-CoA dehydrogenase, and ketoacyl-CoA thiolase activities, all present in the mitochondrial membrane associated trifunctional protein.

Parent pathway: mitochondrial fatty acid beta-oxidation of saturated fatty acids

Steps in order:

Step 1. myristoyl-CoA+FAD => trans-tetradec-2-enoyl-CoA+FADH2
Inputs: MYS-CoA + FAD + H+
Outputs: FADH2 + trans-Tetradec-2-enoyl-CoA
Takes place in: mitochondrial matrix
Enzyme or catalyst: ACADL tetramer, acyl-CoA dehydrogenase activity (EC 1.3.99.3)
ACADL in the mitochondrial matrix dehydrogenates palmitoyl-CoA to form trans-tetradec-2-enoyl-CoA. (Krane & Beinert 1956; Kelley 1992).
Where:
  MYS-CoA = myristoyl-CoA(4-)
  ACADL tetramer = complex of 4 ACADL
Evidence (PubMed): 13295225, 1540149
Follows, from another pathway: 3-Oxopalmitoyl-CoA+CoA-SH => myristoyl-CoA+acetyl-CoA (in Beta oxidation of palmitoyl-CoA to myristoyl-CoA)
Leads to: step 2
Leads on, in another pathway, to: Reducing equivalents from beta-oxidation of fatty acids transfer to ETF (in Respiratory electron transport)

Step 2. (2E)-tetradecenoyl-CoA + H2O => (3S)-hydroxytetradecanoyl-CoA
Inputs: H2O + trans-Tetradec-2-enoyl-CoA
Outputs: (S)-3-Hydroxytetradecanoyl-CoA
Takes place in: mitochondrial matrix
Enzyme or catalyst: Trifunctional Protein, enoyl-CoA hydratase activity (EC 4.2.1.17)
Trifunctional protein in the mitochondrial matrix hydrates trans-tetradec-2-enoyl-CoA to form (S)-3-hydroxytetradecanoyl-CoA (Carpenter et al. 1992).
Where:
  Trifunctional Protein = complex of 2 HADHA, 2 HADHB
Evidence (PubMed): 1550553
Leads to: step 3

Step 3. (S)-3-Hydroxytetradecanoyl-CoA+NAD => 3-Oxotetradecanoyl-CoA+NADH+H
Inputs: NAD + (S)-3-Hydroxytetradecanoyl-CoA
Outputs: NADH + H+ + 3-Oxotetradecanoyl-CoA
Takes place in: mitochondrial matrix
Enzyme or catalyst: Trifunctional Protein, (3S)-3-hydroxyacyl-CoA dehydrogenase (NAD+) activity (EC 1.1.1.35)
Trifunctional protein in the mitochondrial matrix dehydrogenates (S)-3-hydroxytetradecanoyl-CoA to form 3-oxotetradecanoyl-CoA (Carpenter et al. 1992).
Evidence (PubMed): 1550553
Leads to: step 4
Leads on, in another pathway, to: NADH enters the respiratory chain at Complex I (in Respiratory electron transport)

Step 4. 3-Oxotetradecanoyl-CoA+CoA-SH => Lauroyl-CoA + acetyl-CoA
Inputs: CoA + 3-Oxotetradecanoyl-CoA
Outputs: Ac-CoA + LAU-CoA
Takes place in: mitochondrial matrix
Enzyme or catalyst: Trifunctional Protein, acetyl-CoA C-acyltransferase activity (EC 2.3.1.16)
Trifunctional protein in the mitochondrial matrix converts 3-oxotetradecanoyl-CoA to dodecanoyl-CoA plus acetyl-CoA (Carpenter et al. 1992).
Where:
  CoA = coenzyme A(4-)
  Ac-CoA = acetyl-CoA(4-)
  LAU-CoA = lauroyl-CoA(4-)
Evidence (PubMed): 1550553
Leads on, in another pathway, to: lauroyl-CoA+FAD => 2-trans-Dodecenoyl-CoA+FADH2 (in Beta oxidation of lauroyl-CoA to decanoyl-CoA-CoA)

Members (3): ACADL, HADHA, HADHB